Pathway: tetrahydrofolate interconversion
Organism: Staphylococcus epidermidis (strain ATCC 12228 / FDA PCI 1200)

Class: One-carbon metabolism

Member: Formate--tetrahydrofolate ligase, gene fhs (SE_1408), UniProt Q8CNV9, EC 6.3.4.3
  (6S)-5,6,7,8-tetrahydrofolate + formate + ATP = (6R)-10-formyltetrahydrofolate + ADP + phosphate [RHEA:20221]
  Evidence for the pathway: by sequence model
Member: Bifunctional protein FolD, gene folD (SE_0761), UniProt Q8CPP4, EC 1.5.1.5, 3.5.4.9
  (6R)-5,10-methylene-5,6,7,8-tetrahydrofolate + NADP(+) = (6R)-5,10-methenyltetrahydrofolate + NADPH [RHEA:22812]
  (6R)-5,10-methenyltetrahydrofolate + H2O = (6R)-10-formyltetrahydrofolate + H(+) [RHEA:23700]
  Function: Catalyzes the oxidation of 5,10-methylenetetrahydrofolate to 5,10-methenyltetrahydrofolate and then the hydrolysis of 5,10-methenyltetrahydrofolate to 10-formyltetrahydrofolate.
  Evidence for the pathway: by sequence model
Member: Serine hydroxymethyltransferase, gene glyA (SE_1710), UniProt Q8CRN3, EC 2.1.2.1
  (6R)-5,10-methylene-5,6,7,8-tetrahydrofolate + glycine + H2O = (6S)-5,6,7,8-tetrahydrofolate + L-serine [RHEA:15481]
  Cofactors: pyridoxal 5'-phosphate
  Location: Cytoplasm
  Evidence for the pathway: by sequence model
